# neuropeptide CCHamide-2
KEGG ortholog K28241
Symbol: CCHa2

Functional classification
KEGG Orthology (KO) > Brite Hierarchies > Protein families: signaling and cellular processes > Cytokines and neuropeptides
Cytokines and neuropeptides > Neuropeptides > Unclassified

Genes in model organisms
Drosophila melanogaster (fruit fly): CCHa2

Cross-references
GO: 0005184

References
Hansen KK et al. The Drosophila genes CG14593 and CG30106 code for G-protein-coupled receptors specifically activated by the neuropeptides CCHamide-1 and CCHamide-2. Biochem Biophys Res Commun 404:184-9 (2011) doi:10.1016/j.bbrc.2010.11.089
Ren GR et al. CCHamide-2 Is an Orexigenic Brain-Gut Peptide in Drosophila. PLoS One 10:e0133017 (2015) doi:10.1371/journal.pone.0133017
Sano H et al. The Nutrient-Responsive Hormone CCHamide-2 Controls Growth by Regulating Insulin-like Peptides in the Brain of Drosophila melanogaster. PLoS Genet 11:e1005209 (2015) doi:10.1371/journal.pgen.1005209
